Curated chemical-gene interactions, Comparative Toxicogenomics Database
Organism: Homo sapiens

The compound results in increased expression of mRNA:
- CXCL8 (PMID 29594315)

Interactions in context:
- [the compound co-treated with lipopolysaccharide, E. coli O26-B6] results in decreased expression of CXCL8 mRNA (PMID 29594315)

Compound: chloroplatinic acid (MeSH C002999)
